monobutyl phthalate
Xenopus laevis, Comparative Toxicogenomics Database, MeSH C028577

Monobutyl phthalate results in decreased expression of mRNA:
- RXRG, THRB (PMID 21544203)

Monobutyl phthalate results in increased expression of mRNA:
- CGA.S (PMID 21544203)

Monobutyl phthalate results in decreased methylation of promoter:
- THRB (PMID 21544203)

Monobutyl phthalate affects the expression of mRNA:
- TSHB (PMID 21544203)

Interactions in context:
- monobutyl phthalate promotes the reaction [THRB protein binds to NCOR2 protein] (PMID 21544203)
- Triiodothyronine inhibits the reaction [monobutyl phthalate promotes the reaction [THRB protein binds to NCOR2 protein]] (PMID 21544203)
